azadirachtin
Homo sapiens, Comparative Toxicogenomics Database, MeSH C010329

Azadirachtin results in increased expression of mRNA:
- BAD, BAX, BID, CASP3, CASP9, CDKN1A, CYCS, TP53 (PMID 20429769)

Azadirachtin results in increased expression of protein:
- APAF1, CASP3, CASP6, CASP8, CASP9, CDKN1A, TP53 (PMID 20429769)

Azadirachtin results in decreased expression of protein:
- BCL2, BIRC5, IKBKB, NFKB1, PCNA, RELA (PMID 20429769)

Azadirachtin results in decreased expression of mRNA:
- BCL2, BCL2L1, CCND1, PCNA (PMID 20429769)

Azadirachtin binds to protein:
- ESR1, ESR2 (PMID 31225646)

Azadirachtin affects the localization of protein:
- CYCS (PMID 20429769)

Azadirachtin results in decreased expression of protein modified form:
- NFKBIA (PMID 20429769)

Effects on cell and tissue processes:
- azadirachtin results in increased negative regulation of cell population proliferation, in MCF-7 Cells (PMID 31225646)
